Kinetic measurements of one enzymatic reaction
Pseudomonas putida: alcohol dehydrogenase (cytochrome c) (EC 1.1.2.8), pedH (Q88JH0). Source: Functional Role of Lanthanides in Enzymatic Activity and Transcriptional Regulation of Pyrroloquinoline Quinone-Dependent Alcohol Dehydrogenases in Pseudomonas putida KT2440 (PMID 28655819).
  - forward direction; cofactor Pr3+; rate law Michaelis-Menten; recombinant; pH 8, 30 °C; concentration(unknown compound) 0.0025 to 0.02 mg/ml, Km(Phenylethyl alcohol) 0.000329 ± 2.2e-05 M, concentration(PQQ) 1e-06 M, concentration(Pr3+) 1e-06 M, Vmax 0.0001967 ± 3.333e-06 katal g^-1, concentration(Phenylethyl alcohol) 0 to 0.01 M, kcat/Km(Phenylethyl alcohol) 3.8e+04 ± 3000 M^-1 s^-1
Pseudomonas putida: alcohol dehydrogenase (cytochrome c) (EC 1.1.2.8), pedE (Q88JH5). Source: Functional Role of Lanthanides in Enzymatic Activity and Transcriptional Regulation of Pyrroloquinoline Quinone-Dependent Alcohol Dehydrogenases in Pseudomonas putida KT2440 (PMID 28655819).
  - forward direction; cofactor Ca2+; rate law Michaelis-Menten; recombinant; pH 8, 30 °C; concentration(Phenylethyl alcohol) 0 to 0.01 M, kcat/Km(Phenylethyl alcohol) 5.1e+04 ± 1e+04 M^-1 s^-1, concentration(unknown compound) 0.0025 to 0.02 mg/ml, concentration(PQQ) 5e-05 M, concentration(Ca2+) 0.001 M, Vmax 8.667e-05 ± 3.333e-06 katal g^-1, Km(Phenylethyl alcohol) 0.000115 ± 2.2e-05 M

Reaction: PQQ + Phenylethyl alcohol <-> Phenylacetaldehyde + PQQH2 (SABIO-RK)